MNXR119383: oryzalexin A/C synthase

Reaction: NAD(P) (MNXM137) + oryzalexin D (MNXM146211) = NAD(P)H (MNXM162231) + oryzalexin A (MNXM65869)
Not balanced or not checked.
Compounds:
- NAD(P) (MNXM137; metacycM:NAD-P-OR-NOP), C21H25N7O14P2*, charge -1, SMILES [*]O[C@@H]1[C@H](O)[C@@H](COP(=O)([O-])OP(=O)([O-])OC[C@H]2O[C@@H]([N+]3=CC=CC(C(N)=O)=C3)[C@H](O)[C@@H]2O)O[C@H]1N1C=NC2=C(N)N=CN=C21
- oryzalexin D (MNXM146211; chebi:78256), C20H32O2, charge 0, SMILES C=C[C@@]1(C)C=C2[C@@H](CC1)[C@]1(C)CC[C@@H](O)C(C)(C)[C@H]1C[C@@H]2O
- NAD(P)H (MNXM162231; metacycM:NADH-P-OR-NOP), C21H26N7O14P2*, charge -2, SMILES [*]O[C@@H]1[C@H](O)[C@@H](COP(=O)([O-])OP(=O)([O-])OC[C@H]2O[C@@H](N3C=CCC(C(N)=O)=C3)[C@H](O)[C@@H]2O)O[C@H]1N1C=NC2=C1N=CN=C2N
- oryzalexin A (MNXM65869; chebi:78258), C20H30O2, charge 0, SMILES C=C[C@@]1(C)C=C2C(=O)C[C@@H]3C(C)(C)[C@H](O)CC[C@@]3(C)[C@@H]2CC1
EC numbers: 1.1.1

The same reaction in each source database:
- MetaCyc RXN-15464 (oryzalexin A/C synthase): oryzalexin D + NAD(P)+ => oryzalexin A + NAD(P)H + H+
- ModelSEED rxn41121 (oryzalexin A/C synthase): NAD-P-OR-NOP + oryzalexin D = H+ + Oryzalexin A + NADH-P-OR-NOP
